Causal activity model. Organism: Homo sapiens.

1. ethanolaminephosphotransferase activity, enabled by SELENOI [GO_REF:0000024]
   1-alkyl-2-acyl-sn-glycerol + CDP-ethanolamine(1-) => 1-alkyl-2-acyl-sn-glycero-3-phosphoethanolamine zwitterion [GO_REF:0000024]
   occurs in: endoplasmic reticulum membrane (part of nervous system) [PMID 28052917]
   part of: ether lipid biosynthetic process (part of myelination) [GO_REF:0000024]

2. ethanolamine kinase activity, enabled by ETNK1 [PMID 11044454]
   occurs in: cytoplasm (part of nervous system) [PMID 11044454]
   part of: phosphatidylethanolamine biosynthetic process [PMID 11044454]
   provides input for step 3 (PCYT2 ethanolamine-phosphate cytidylyltransferase activity) [PMID 11044454]

3. ethanolamine-phosphate cytidylyltransferase activity, enabled by PCYT2 [PMID 31637422]
   occurs in: endoplasmic reticulum membrane (part of nervous system)
   output: CDP-ethanolamine(1-) [PMID 31637422]
   part of: phosphatidylethanolamine biosynthetic process [PMID 31637422]

Gene products: ETNK1, PCYT2, SELENOI

Model: SELENOI is involved in ether lipid homeostasis and myelination (Human).